H3C15 (Homo sapiens): relations recorded in NCI Pathway Interaction Database
These relations were computed from reaction records, so a cited paper may support only one of the underlying steps.

H3C15 has its state changed by HDAC10 [PMID 8843877, 9139820, 9150135, 9150137, 9651585, 9790534 and 51 more]; HDAC9.